Organism: Homo sapiens

Regulation collected from pathway and interaction resources:
1. GNA13 (Guanine nucleotide-binding protein subunit alpha-13) activates [this gene product] [SIGNOR; PMID 25922072]
2. GNAQ (Guanine nucleotide-binding protein G(q) subunit alpha) activates [this gene product] [SIGNOR; PMID 25922072]
3. PTK2 (Focal adhesion kinase 1) activates [this gene product] [KEGG-MEDICUS, SIGNOR, Wang; PMID 21643014]
4. AR (Androgen receptor) regulates transcription of [this gene product] [HTRIdb; PMID 20610535]

Intercellular roles and location: intracellular, plasma membrane

Target: ARHGEF28
Identifier: Q8N1W1
Protein name: Rho guanine nucleotide exchange factor 28